Relations of Homo sapiens RPL11 in PhosphoSitePlus, through Pathway Commons

RPL11 has its phosphorylation controlled by CDK2 [PMID 18691976, 18847512, 19413330, 20860994, 23186163, 24719451 and 3 more].